CoA biosynthesis

Organism: Cryptosporidium muris RN66
Source: Library of Apicomplexan Metabolic Pathways (LAMP)

Coenzyme A (CoA) is an important cofactor (acyl-chain carrier) for many cellular functions including the citrate cycle and fatty acid biosynthesis and metabolism. Vitamin B5, also known as pantothenate is the precursor for CoA biosynthesis. Pantothenate synthesis takes place in plants, fungi and some bacteria, whereas animals salvage pantothenate from diet and CoA biosynthesis from pantothenate is present in most organisms. Plasmodium falciparum utilises pantothenate from host and converts it to CoA, whereas Toxoplasma gondii possesses the four enzymes required for the generation of pantothenate from the branched chain amino acid valine. Cryptosporidium species possess the ability to synthesise CoA from pantothenate, but cannot synthesise pantothenate de novo. Of the enzymes involved in the conversion of pantothenate to CoA, pantetheine-phosphate adenylyltransferase is missing in gene models of all three Cryptosporidium species.

Sources and fates of metabolites:
- substrate Pantothenate, from Host
- product CoA, used in Pyruvate metabolism, Tricarboxylic acid (TCA) cycle
- substrate Methylene-THF, from Recycling of folate
- product THF, used in Recycling of folate
- substrate Cysteine, from Host

Enzymes:
- Dephospho-CoA kinase; EC Number: 2.7.1.24; Gene id: CMU_002250
- Pantothenate kinase; EC Number: 2.7.1.33; Gene id: CMU_015140
- Pantothenate kinase; EC Number: 2.7.1.33; Gene id: CMU_024180
- Pantetheine-phosphate adenylyltransferase; EC Number: 2.7.7.3; Gene id: Missing in annotation
- Holo-[acyl-carrier-protein] synthase; EC Number: 2.7.8.7; Gene id: CMU_011160
- Phosphopantothenoylcysteine decarboxylase; EC Number: 4.1.1.36; Gene id: CMU_042560
- Phosphopantothenate-cysteine ligase; EC Number: 6.3.2.5; Gene id: CMU_017240
- Apo-Acyl carrier protein; EC Number: none; Gene id: CMU_013770
